A mathematical model

Component SERCA
  values: k_p1 = 25900 second order rate constant, k_p2 = 2540 first order rate constant, k_p3 = 20.5 first order rate constant, k_m1 = 2 first order rate constant, k_m2 = 67200 second order rate constant, k_m3 = 149 second order rate constant, kdcai = 0.9 millimolar, kdcasr = 2.24 millimolar, kdh1 = 1.09e-05 millimolar, kdhi = 0.00354 millimolar squared, kdhsr = 1.05e-08 millimolar squared, kdh = 7.24e-05 millimolar, n = 2, Ca_i = 0.00015 millimolar, Ca_sr = 0 millimolar, H_i = 0.0001 millimolar, ATP = 0.1 millimolar, ADP = 0.0363 millimolar, P_i = 15 millimolar
  T_Cai = Ca_i / kdcai
  T_Casr = Ca_sr / kdcasr
  T_H1 = H_i / kdh1
  T_Hi = H_i^n / kdhi
  T_Hsr = H_i^n / kdhsr
  T_H = H_i / kdh
  a_p1 = k_p1 * ATP
  a_p2 = k_p2 * T_Cai^2 / (T_Cai^2 + T_Cai^2 * T_Hi + T_Hi * (1 + T_H1))
  a_p3 = k_p3 * T_Hsr / (T_Casr^2 * T_H + T_H + T_Hsr * (1 + T_H))
  a_m1 = k_m1 * T_Hi / (T_Cai^2 + T_Cai^2 * T_Hi + T_Hi * (1 + T_H1))
  a_m2 = k_m2 * ADP * T_Casr^2 * T_H / (T_Casr^2 * T_H + T_H + T_Hsr * (1 + T_H))
  a_m3 = k_m3 * P_i
  s1 = a_p2 * a_p3 + a_m1 * a_p3 + a_m1 * a_m2
  s2 = a_p1 * a_p3 + a_m2 * a_p1 + a_m2 * a_m3
  s3 = a_p1 * a_p2 + a_m3 * a_m1 + a_m3 * a_p2
  v_cycle = (a_p1 * a_p2 * a_p3 - a_m1 * a_m2 * a_m3) / (s1 + s2 + s3)
  d(Ca_sr)/dtime = 1

This is tran_model_2009 (CellML model, repository uomsystemsbiology/transporter_thermodynamics).

Publication: PMID 19254563

electrophysiology cardiac SERCA calcium dynamics
This CellML model has been unit checked and is known to run in both PCEnv and COR. This particular version of the CellML model describes the three-state cooperative SERCA model and recreates figure 13. In order to recreate this figure we have had to add an additional equation to the model to define the rate of change in Casr.